EC 1.1.99.18: cellobiose dehydrogenase (acceptor) (BRENDA) (part 1 of 11)
Reaction: cellobiose + acceptor = cellobiono-1,5-lactone + reduced acceptor
Class: Oxidoreductases > Acting on the CH-OH group of donors > With unknown physiological acceptors
Synonyms: At4g20860, BBE-like protein, BBE1, berberine bridge enzyme, berberine bridge enzyme-like protein, cbdA, CBO, CBOR, Cdh, CDH IIA, CDH IIB, cdh-1, CDH1, Cdh2, CDHIIA, cellobiose (acceptor) 1-oxidoreductase, cellobiose dehydrogenase, cellobiose dehydrogenase IIA, cellobiose oxidase, cellobiose oxidoreductase, cellobiose [acceptor] 1-oxidoreductase, Cellobiose-quinone oxidoreductase, cellobiose:(acceptor) 1-oxidoreductase, cellobiose:quinone oxidoreductase, cellobiose:[acceptor] 1-oxidoreductase, cellodextrin oxidase, CELLOX, DCHsr, dehydrogenase, cellobiose, EC 1.1.3.25, EC 1.1.5.1, MtCDH, oxidase, cellobiose, TpCDH, TvCDH
BRENDA pathways: cellulose degradation

Protein in Phanerodontia chrysosporium: white-rot fungus [Bao 1993a, Jones 1988, Henriksson 1993]; studied in [Costa-Ferreira 1994, Subramaniam 1999, Cameron 2000a, Henriksson 2000, Igarashi 2002, Rotsaert 2003a, Mason 2003, Yoshida 2001, Mason 2002, Rogers 1994, Feng 2005, Krusa 2005, Stoica 2009a, Tasca 2008b, Desriani 2010b, Schulz 2012, Choi 2016, Bao 1993b]; white-rot fungus; strain ATCC 32629 [Ayers 1982]; white-rot fungus; identical with Sporotrichum pulverulentum, 3 isoenzymes [Morpeth 1985]; white-rot fungus; name for perfect stage of this fungus, imperfect stage is named Sporotrichum pulverulentum [Ayers 1978, Eriksson 1978]; white-rot fungus; earlier name: Sporotrichum pulverulentum [Eriksson 1993, Ander 1993]; earlier name: Sporotrichum pulverulentum [Ander 1994]; CDH-1 (Q01738) (variant M65H) [Rotsaert 2003b]; CDH-1 (Q01738) [Hallberg 2003, Hallberg 2002, Igarashi 2005, Stoica 2006, Desriani 2010a, Wang 2016, Henriksson 1997, Cameron 2000b, Scheiblbrandner 2020, Wohlschlager 2021, Balaz 2020]; CDH-1 (Q01738) (Basidiomycete) [Zamocky 2006]
Reaction and mechanism in Phanerodontia chrysosporium: cellobiose + acceptor = cellobiono-1,5-lactone + reduced acceptor (mechanism) [Jones 1988]; cellobiose + acceptor = cellobiono-1,5-lactone + reduced acceptor (mechanism of electron transfer) [Henriksson 1993]; cellobiose + acceptor = cellobiono-1,5-lactone + reduced acceptor (mechanism: cellobiose rapidly reduces the flavin group, which in turn slowly reduces the cytochrome b moiety, cytochrome b may donate electrons very rapidly to either mammalian cytochrome c or bacterial cytochrome c-551. Reactions are second-order) [Rogers 1994]
Natural substrates and products in Phanerodontia chrysosporium: cellobiose + O2 -> cellobiono-1,5-lactone + H2O2 (role in cellulose degradation) [Ayers 1982, Ayers 1978, Eriksson 1978]; cellobiose + O2 -> cellobiono-1,5-lactone + H2O2 (O2 as natural electron acceptor) [Eriksson 1978, Henriksson 1993]; cellobiose + O2 -> cellobiono-1,5-lactone + H2O2 (enzyme action might prevent transglycosylation reactions from taking place if high cellobiose concentrations build up) [Eriksson 1978]; cellobiose + O2 -> cellobiono-1,5-lactone + H2O2 (role in cellulose and probable in lignin degradation, physiologically significant electron acceptor may or may not be oxygen) [Eriksson 1993]; cellobiose + O2 -> cellobiono-1,5-lactone + H2O2 (role in cellulose degradation, enzyme is actively influencing lignin degradation and peroxidase activity) [Ander 1993]; cellobiose + O2 -> cellobiono-1,5-lactone + H2O2 (CBO binds strongly to cellulose and the radical reducing activity may decrease repolimerization and precipitation of lignin-like polymers on the cellulose surface, thereby facilitating cellulose degradation) [Ander 1994]; cellobiose + acceptor -> cellobiono-1,5-lactone + reduced acceptor (the enzyme participates in lignocellulose degradation by white-rot fungi with a proposed role in the early events of wood degradation) [Hallberg 2003]; cellobiose + acceptor -> cellobiono-1,5-lactone + reduced acceptor [Feng 2005, Zamocky 2006, Stoica 2006, Desriani 2010b]; D-glucose + acceptor -> D-glucono-1,5-lactone + reduced acceptor [Zamocky 2006]; lactose + acceptor -> 4-O-(beta-D-galactopyranosyl)-D-glucono-1,5-lactone + reduced acceptor [Zamocky 2006]; maltose + acceptor -> 4-O-(alpha-D-glucopyranosyl)-D-glucono-1,5-lactone + reduced acceptor [Zamocky 2006]; cellobiose + acceptor -> cellobiono-1,5-lactone + reduced acceptor (acceptor: cytochrome c) [Igarashi 2005]; cellobiose + acceptor -> cellobiono-1,5-lactone + reduced acceptor (reduction of molecular oxygen to hydrogen peroxide, and Fe3+ to Fe2+, cellulose depolymerization is studied using the model compound methyl beta-D-glucopyranoside; product: the formation of glucose, arabinose, gluconic acid, erythrulose and formaldehde is detected and a mechanism for the reaction is proposed) [Krusa 2005]
Substrates and products in Phanerodontia chrysosporium: cellobiose + acceptor -> cellobiono-1,5-lactone + reduced acceptor (Cytochrome c, 2,6-dichlorophenolindophenol, ferricyanide, 3,5-di-tert-butyl-1,2-benzoquinone, Mn3+-malonate can serve as electron acceptors. O2 is a poor acceptor in the absence of artificial acceptors and is reduced to H2O2. Molecular oxygen acts as two-electron acceptor, superoxide is produced through an iron mediated pathway) [Bao 1993a, Cameron 2000a]; cellobiose + ferricyanide <=> cellobiono-1,5-lactone + ferrocyanide [Bao 1993a, Henriksson 1993, Ander 1994]; cellobiose + Mn(III)-malonate <=> cellobiono-1,5-lactone + reduced Mn(III)-malonate [Bao 1993a, Ander 1994]; cellobiose + Mn3+-malonate <=> cellobiono-1,5-lactone + reduced Mn3+-malonate [Bao 1993a]; cellopentaose + acceptor -> cellopentaono-1,5-lactone + reduced acceptor [Bao 1993a]; cellotetraose + acceptor -> cellotetrono-1,5-lactone + reduced acceptor [Bao 1993a, Subramaniam 1999]; cellotriose + acceptor -> cellotriono-1,5-lactone + reduced acceptor [Bao 1993a]; lactose + 3,5-di-tert-butyl-1,2-benzoquinone -> 4-O-(beta-D-galactopyranosyl)-D-glucono-1,5-lactone + ? [Bao 1993a, Henriksson 1993, Ander 1994]; lactose + acceptor -> 4-O-(beta-D-galactopyranosyl)-D-glucono-1,5-lactone + reduced acceptor [Bao 1993a, Subramaniam 1999, Desriani 2010a]; cellobiose + acceptor -> cellobiono-1,5-lactone + reduced acceptor [Costa-Ferreira 1994, Subramaniam 1999, Henriksson 2000, Igarashi 2002, Desriani 2010a, Scheiblbrandner 2020]; 4-beta-glucosylmannose + O2 -> ? (slowly oxidized) [Ayers 1982]; cellobiose + O2 -> cellobiono-1,5-lactone + H2O2 (enzyme consumes 1 mol molecular oxygen per mol of substrate oxidized; product: reaction product is cellobionic acid, no H2O2 detected, but superoxide anion) [Ayers 1982]; cellobiose + O2 -> cellobiono-1,5-lactone + H2O2 (readily oxidized, cellobiose and cellohexaose with almost same activity; product: reaction product is cellobionic acid, no H2O2 detected, but superoxide anion) [Ayers 1982]; cellodextrin + O2 -> aldonic acid + H2O2 (decreasing rapidity in the series from cellobiose to cellotetraose, but then with increasing size they are more rapidly oxidized) [Ayers 1982, Ayers 1978]; galactose + O2 -> ? (slowly oxidized) [Ayers 1982]; lactose + O2 -> 4-O-(beta-D-galactopyranosyl)-D-glucono-1,5-lactone + H2O2 (readily oxidized; product: product is lactobionic acid) [Ayers 1982, Ayers 1978]; mannose + O2 -> ? (slowly oxidized) [Ayers 1982]; not as substrates: maltose, sophorose, glucose, xylose, cellulose [Ayers 1982]
Substrates and products in Phanerodontia chrysosporium: agarose + O2 -> ? (immediate reduction of enzyme) [Morpeth 1985]; cellobiose + benzyl viologen <=> cellobiono-1,5-lactone + reduced benzyl viologen [Morpeth 1985]; cellobiose + O2 -> cellobiono-1,5-lactone + H2O2 (product: superoxide anion as primary reduced oxygen product, H2O2 is possibly formed by dismutation of superoxide anion) [Morpeth 1985]; cellulose + O2 -> ? (immediate reduction of enzyme) [Morpeth 1985]; chitin + O2 -> ? (immediate reduction of enzyme) [Morpeth 1985]; lactose + O2 -> 4-O-(beta-D-galactopyranosyl)-D-glucono-1,5-lactone + H2O2 [Morpeth 1985]; maltose + O2 -> 4-O-beta-glucosyl-glucono-1,5-lactone + H2O2 [Morpeth 1985]; substrates: disaccharides, some insoluble polysaccharides, but no monosaccharides, oxygen as electron acceptor, artificial electron acceptors: 2,6-dichlorophenolindophenol, potassium ferricyanide, benzyl viologen, not with: FMN, FAD, riboflavin [Morpeth 1985]; xylan + O2 -> ? (immediate reduction of enzyme) [Morpeth 1985]; cellobiose + O2 -> cellobiono-1,5-lactone + H2O2 [Jones 1988, Ander 1993]; 4-beta-glucosylmannose + O2 -> ? (50% of the activity with lactose) [Ayers 1978]; cellobiose + O2 -> cellobiono-1,5-lactone + H2O2 (162% of the activity with lactose) [Ayers 1978]; cellobiose + O2 -> cellobiono-1,5-lactone + H2O2 (enzyme consumes equimolar amounts of oxygen and cellobiose) [Ayers 1978]; cellobiose + O2 -> cellobiono-1,5-lactone + H2O2 (readily oxidized, cellobiose and cellohexaose with almost same activity) [Ayers 1978]; cellodextrin + O2 -> aldonic acid + H2O2 (high activity towards cellodextrins) [Ayers 1978]; galactose + O2 -> ? (26% of the activity with lactose) [Ayers 1978]; maltose + O2 -> 4-O-beta-glucosyl-glucono-1,5-lactone + H2O2 (22% of the activity with lactose) [Ayers 1978]; not as substrates: glucose, xylose, cellulose, galactobiose, gentiobiose, H2O2 not detected as product [Ayers 1978]; sophorose + O2 -> ? (17% of the activity with lactose) [Ayers 1978]; cellobiose + O2 -> cellobiono-1,5-lactone + H2O2 (molecular O2 as electron acceptor) [Eriksson 1978, Eriksson 1993]; cellobiose + O2 -> cellobiono-1,5-lactone + H2O2 (molecular O2 as electron acceptor; product: product is H2O2 and the corresponding lactone) [Henriksson 1993]; cellobiose + triiodide ion <=> cellobiono-1,5-lactone + reduced triiodide ion [Henriksson 1993]; electron acceptors: cytochrome c, ferricyanide, 3,5-di-t-butyl-o-benzoquinone and triiodide ion, 1,2,4,5-tetramethoxybenzene cation radical [Henriksson 1993]
Substrates and products in Phanerodontia chrysosporium: cellodextrin + O2 -> aldonic acid + H2O2 (higher cellodextrins) [Eriksson 1993]; cellulose + O2 -> ? (cellulose as electron donor, 10times lower oxidation rate than with cellobiose) [Eriksson 1993]; enzyme reduces cytochrome c, 200 times faster than with oxygen, 2,6-dichlorophenolindophenol, phenoxy- and cation-radicals, a vatiety of quinones and Fe(III) compounds, the latter reduced 35-50 times faster than with oxygen, enzyme has a cellulose-binding domain [Eriksson 1993]; electron acceptors: 3,5-di-t-butyl-o-benzoquinone, 2,6-dichlorophenolindophenol, cytochrome c [Ander 1993]; cellobiose + Fe3+ <=> cellobiono-1,5-lactone + reduced Fe3+ [Ander 1994]; cellobiose + O2 -> cellobiono-1,5-lactone + H2O2 (product: enzyme produces H2O2 in a slow process) [Ander 1994]; electron acceptors: great number of quinones and radicals, cytochrome c, Mn(III), ferricyanide, oxygen, reduction of Fe(III) and cytochrome c more rapid than of oxygen, enzyme reduces also compounds of ligninase and manganese peroxidase in absence of their substrates [Ander 1994]; cellobiose + 2,6-dichlorophenol-indophenol -> cellobiono-1,5-lactone + reduced 2,6-dichlorophenol-indophenol [Rotsaert 2003a]; cellobiose + cytochrome c -> cellobiono-1,5-lactone + reduced cytochrome c [Rotsaert 2003a, Yoshida 2001, Rotsaert 2003b, Wohlschlager 2021]; lactose + cytochrome c -> 4-O-(beta-D-galactopyranosyl)-D-glucono-1,5-lactone + reduced cytochrome c (lactose binds considerably more weakly than cellobiose) [Rotsaert 2003a]; cellobiose + ferricytochrome c -> cellobiono-1,5-lactone + ferrocytochrome c (intact CBOR fully reduced with cellobiose, CBOR partially reduced by ascorbate and isolated ascorbate-reduced heme domain, all transfer electrons at similar rates to cytochrome c. Reduction of cationic one-electron acceptors via the heme group supports an electron transfer chain model) [Mason 2003]; cellobiose + ubiquinone -> cellobiono-1,5-lactone + reduced ubiquinone [Yoshida 2001, Igarashi 2005]; cellobiose + O2 -> cellobiono-1,5-lactone + H2O2 (mechanism in which reactive oxygen species generation by the flavin of the enzyme subsequently reoxidizes the cellobiose oxidoreductase haem) [Mason 2002]; cellobiose + 2,6-dichlorophenol indophenol -> cellobiono-1,5-lactone + reduced 2,6-dichlorophenol indophenol [Rotsaert 2003b]; cellobiose + acceptor -> cellobionolactone + reduced acceptor [Stoica 2009a]; lactose + acceptor -> ? + reduced acceptor [Stoica 2009a, Tasca 2008b]
Substrates and products in Phanerodontia chrysosporium: lactose + 2,6-dichlorophenol indophenol -> 4-O-(beta-D-galactopyranosyl)-D-glucono-1,5-lactone + reduced 2,6-dichlorophenol indophenol [Schulz 2012]; lactose + cytochrome c -> 4-O-(beta-D-galactopyranosyl)-D-glucono-1,5-lactone + reduced cytochrome c [Schulz 2012]; cellobiose + ferricytochrome c -> cellobiono-1,5-lactone + ferrocytochrome c [Wang 2016]; cellobiose + 2,6-dichlorophenolindophenol -> cellobiono-1,5-lactone + reduced 2,6-dichlorophenolindophenol [Choi 2016, Wohlschlager 2021]; D-glucose + 2,6-dichlorophenolindophenol -> D-glucono-1,5-lactone + reduced 2,6-dichlorophenolindophenol [Choi 2016]; lactose + 2,6-dichlorophenolindophenol -> lactono-1,5-lactone + reduced 2,6-dichlorophenolindophenol [Choi 2016]; cellobiose + ferricytochrome c -> cellobiono-1,5-lactone + ferrocytochrome c (cellobiose is the preferred substrate and cytochrome c is the preferred electron acceptor) [Bao 1993b]; cellopentaose + ferricytochrome c -> cellopentaono-1,5-lactone + ferrocytochrome c [Bao 1993b]; cellotetraose + ferricytochrome c -> cellotetraono-1,5-lactone + ferrocytochrome c [Bao 1993b]; cellotriose + ferricytoferricytochrome c chrome c -> cellotriono-1,5-lactone + ferrocytochrome c [Bao 1993b]; lactose + ferricytochrome c -> 4-O-(beta-D-galactopyranosyl)-D-glucono-1,5-lactone + ferrocytochrome c [Bao 1993b]; electron acceptors are cytochrome c, benzoquinones, dichlorophenolindophenol and Mn3+. In the absence of these electron acceptors, oxygen serves as a poor electron acceptor and is reduced to H2O2 [Bao 1993b]; cellobiose + 1,4-benzoquinone -> cellobiono-1,5-lactone + reduced 1,4-benzoquinone [Wohlschlager 2021]; D-glucose + 2,6-dichloroindophenol -> D-glucono-1,5-lactone + reduced 2,6-dichloroindophenol [Wohlschlager 2021]; lactose + 2,6-dichloroindophenol -> 4-O-(beta-D-galactopyranosyl)-D-glucono-1,5-lactone + reduced 2,6-dichlorophenolindophenol [Wohlschlager 2021]; cellobiose + 2,6-dichloroindophenol -> cellobiono-1,5-lactone + reduced 2,6-dichloroindophenol [Balaz 2020]; lactose + 2,6-dichloroindophenol -> 4-O-(beta-D-galactopyranosyl)-D-glucono-1,5-lactone + reduced 2,6-dichloroindophenol [Balaz 2020]
Cofactors in Phanerodontia chrysosporium: FAD (hemoflavoenzyme, heme b/FAD/enzyme ratio of 1/1/1) [Bao 1993a]; heme b (hemoflavoenzyme, heme b/FAD/enzyme ratio of 1/1/1) [Bao 1993a]; flavin (flavohemoprotein, one flavin per enzyme molecule) [Ayers 1982, Ayers 1978]; heme b (flavohemoprotein) [Ayers 1982, Ayers 1978, Ander 1993]; cytochrome b (as prosthetic group) [Morpeth 1985, Jones 1988]; FAD (as prosthetic group) [Morpeth 1985]; flavin (flavoprotein, FAD as flavin component) [Morpeth 1985]; cytochrome b (1-2 mol cytochrome b reduced per mol cellobiose) [Jones 1988]; flavin (1 mol cellobiose reduces 1 mol enzyme-bound flavin in the fast kinetic process) [Jones 1988]; flavin (flavin component probably is the sugar dehydrogenating unit in the enzyme) [Ayers 1978]; heme b (heme component serves for the storage of electrons to be incorporated into molecular oxygen for direct reduction to water) [Ayers 1978]; heme b (hemoprotein) [Eriksson 1978]; FAD (both the reductive and the oxidative half-reactions take place on the FAD domain) [Henriksson 1993]; heme b (heme domain increases the rate of electron transfer to one-electron acceptors) [Henriksson 1993]; cytochrome b [Eriksson 1993]; FAD (FAD domain has all properties of cellobiose:quinone oxidoreductase, and could be formed by proteolytic cleavage of CBO into 55 kDa FAD and 35 kDd heme domain by papain, cellulose-binding site is located on the FAD domain) [Eriksson 1993]; heme b (heme group: cytochrome b type, inactivated at higher pH levels, caused by conformational changes of protein, heme is necessary for reduction of cytochrome c, it acts as a single electron reductant, 35 kDa heme-containing domain) [Eriksson 1993]; flavin (flavohemoprotein) [Ander 1993, Ander 1994]; FAD [Ander 1994, Stoica 2006, Stoica 2009a, Tasca 2008b, Desriani 2010a, Desriani 2010b]; heme b (cleavage of heme containing fragment by papain or V8 proteinase can convert CBO to cellobiose:quinone dehydrogenase, cytochrome b-type heme group used for storage and delivery of electrons from a two-electron donor, e.g. cellobiose, via FADH2 to one-electron acceptors, e.g. radicals, cytochrome c, ferricyanide and oxygen) [Ander 1994]; flavin (falvocytochrome. Binding of cellobiose to the active site inhibits electron transfer from flavin to haem) [Igarashi 2002]; heme (flavocytochrome. Binding of cellobiose to the active site inhibits electron transfer from flavin to heme) [Igarashi 2002]; cytochrome c (the enzyme is an extracellular flavocytochrome) [Rotsaert 2003a]
Cofactors in Phanerodontia chrysosporium: flavin (the enzyme is an extracellular flavocytochrome) [Rotsaert 2003a]; FAD (the enzyme comprises two redox domains, one containing flavin adenine dinucleotide and the other protoheme) [Mason 2003]; heme (the heme domain is a one-electron reducing system) [Mason 2003]; protoheme (the enzyme comprises two redox domains, one containing flavin adenine dinucleotide and the other protoheme) [Mason 2003]; flavin (recombinant enzyme contains 0.96 mol of flavin per mol of enzyme, wild-type enzyme contains 0.97 mol of flavin per mol of enzyme) [Yoshida 2001]; heme (contains one heme cofactor per protein molecule) [Yoshida 2001]; flavin (flavoheme enzyme) [Mason 2002]; heme (flavoheme enzyme) [Mason 2002]; flavin (flavocytochrome) [Rotsaert 2003b]; heme (flavocytochrome) [Rotsaert 2003b]; FAD (crystal structure includes an alpha/beta-type FAD-binding subdomain, containing a seven-stranded beta sheet and six helices) [Hallberg 2002]; flavin (FAD) [Feng 2005]; heme (iron heme) [Feng 2005]; FAD (one dinucleotide per CDH molecule, also 6-hydroxy-FAD) [Zamocky 2006]; heme (protoporphyrin IX, protoheme IX, heme b, one heme per CDH molecule) [Zamocky 2006]; flavin [Igarashi 2005]; heme (b-type) [Igarashi 2005]; heme [Stoica 2006, Stoica 2009a, Tasca 2008b]; heme (cytochrome-b-type heme) [Desriani 2010b]; cytochrome b (one heme b and one FAD per monomer. The native ferric form of the enzyme has absorption maxima at 420, 529, and 570 nm. The ferric enzyme does not bind azide or cyanide, implying that the heme iron is probably hexacoordinate) [Bao 1993b]; FAD (one heme b and one FAD per monomer) [Bao 1993b]; flavin (flavin cofactor within cellobiose dehydrogenase is able to reduce all electron acceptors tested. The addition of electron acceptors increases the rate of flavin reduction and the electron transfer rate between the flavin and heme. The addition of ferric iron eliminates the flavin radical present in reduced cellobiose dehydrogenase, while it increases the flavin radical ESR signal in the independent flavin domain. No radical is detected with either cellobiose dehydrogenase or the flavin domain upon the addition of methyl-1,4-benzoquinone. Oxygen behaves like a two-electron acceptor. Superoxide production is found only upon the inclusion of iron) [Cameron 2000b]; FAD (flavocytochrome. Electrochemical methods are used to study the redox potentials of the FAD and the heme b cofactors) [Scheiblbrandner 2020]; heme b (flavocytochrome. Electrochemical methods are used to study the redox potentials of the FAD and the heme b cofactors) [Scheiblbrandner 2020]
Cofactors in Phanerodontia chrysosporium: FAD (FAD cofactor of the enzyme recombinantly expressed in Trichoderma reesei occupancy is 70%) [Wohlschlager 2021]
Metals and ions in Phanerodontia chrysosporium: Ca2+ (the enzyme shows an increase in catalytic current for a factor of 2.4 at up to 100 mM Ca2+. There is a positive effect of metal cations, particularly Ca2+, on the electron transfer between the dehydrogenase domain and the cytochrome domain) [Schulz 2012]; Iron (the ferric enzyme does not bind azide or cyanide, implying that the heme iron is probably hexacoordinate) [Bao 1993b]
Inhibitors (-) in Phanerodontia chrysosporium: 2,2-bipyridine [Ayers 1982]; Sodium azide [Ayers 1982]; Sodium cyanide [Ayers 1982]; cellobiose (strong substrate inhibition at concentrations higher than 0.015 mM) [Morpeth 1985]; cellobiose (two binding sites for the substrate: the active site and the inhibition site) [Jones 1988]; 2,2-bipyridine (1 mM, 41% inhibition) [Ayers 1978]; Sodium azide (1 mM, 19% inhibition) [Ayers 1978]; Sodium cyanide (1 mM, 70% inhibition) [Ayers 1978]; cellobionolactone (more than 0.59 mM inhibit CBO activity) [Ander 1994]; cellobiose (substrate inhibition) [Igarashi 2002]; cellobiono-1,5-lactone [Hallberg 2003]; cytochrome c (substrate inhibition) [Igarashi 2005]; cellobiose [Stoica 2009a]
Ki in Phanerodontia chrysosporium: 0.26 mM for cellobiose (pH 6.0, 30°C, substrate inhibition) [Igarashi 2002]; 0.363 mM for cellobiose (pH 5.5, 30°C, substrate inhibition) [Igarashi 2002]; 0.58 mM for cellobiose (pH 5.0, 30°C, substrate inhibition) [Igarashi 2002]; 1.07 mM for cellobiose (pH 4.5, 30°C, substrate inhibition) [Igarashi 2002]; 1.33 mM for cellobiose (pH 4.0, 30°C, substrate inhibition) [Igarashi 2002]; 0.233 mM for cytochrome c (mutant F166Y, cytochrome c reduction) [Igarashi 2005]; 2.51 mM for cytochrome c (wild type, cellobiose oxidation with electron acceptors) [Igarashi 2005]; 3.54 mM for cytochrome c (mutant F166Y, cellobiose oxidation with electron acceptors) [Igarashi 2005]; 0.8027 mM for cellobiose [Stoica 2009a]
KM in Phanerodontia chrysosporium: 0.0012 mM for cytochrome c [Bao 1993a, Ander 1994]; 0.0036 mM for 2,6-dichlorophenol-indophenol [Bao 1993a]; 0.0052 mM for ferricyanide [Bao 1993a, Ander 1994]; 0.012 mM for 3,5-di-tert-butyl-1,2-benzoquinone [Bao 1993a]; 0.025 mM for cellobiose [Bao 1993a]; 0.055 mM for cellopentaose [Bao 1993a]; 0.061 mM for cellotetraose [Bao 1993a]; 0.062 mM for cellotriose [Bao 1993a]; 0.15 mM for Mn3+-malonate [Bao 1993a]; 0.63 mM for lactose [Bao 1993a]; 0.012 mM for 2,6-dichlorophenolindophenol (in presence of 0.24 mM O2) [Morpeth 1985]; 0.017 mM for 2,6-dichlorophenolindophenol (in absence of O2) [Morpeth 1985]; 0.042 mM for cellobiose [Morpeth 1985]; 0.58 mM for lactose [Morpeth 1985]; 3 mM for benzyl viologen [Morpeth 1985]; 6.6 mM for maltose [Morpeth 1985]; 0.0002 mM for triiodide ion [Henriksson 1993]; 0.0003 mM for cytochrome c [Henriksson 1993]; 0.5 mM for 3,5 di-t-butyl-o-benzoquinone [Henriksson 1993]; 7 mM for ferricyanide [Henriksson 1993]; 0.0036 mM for 2,6-dichlorophenolindophenol [Ander 1994]; 0.012 mM for di-t-butylbenzoqinone [Ander 1994]; 0.013 mM for cytochrome c [Ander 1994]; 0.034 mM for Fe3+ [Ander 1994]; 0.12 mM for oxygen [Ander 1994]; 0.15 mM for Mn(III)-malonate [Ander 1994]; 0.016 mM for cellobiose (pH 4.5, 23°C, recombinant wild-type enzyme) [Rotsaert 2003a]; 0.017 mM for cellobiose (pH 4.5, 23°C, mutant enzyme N732A) [Rotsaert 2003a]; 0.019 mM for cellobiose (pH 4.5, 23°C, mutant enzyme H689N) [Rotsaert 2003a]; 0.021 mM for cellobiose (pH 4.5, 23°C, mutant enzyme H689Q or mutant enzyme H689A) [Rotsaert 2003a]; 0.022 mM for cellobiose (pH 4.5, 23°C, mutant enzyme H689E) [Rotsaert 2003a]; 0.031 mM for cellobiose (pH 4.5, 23°C, mutant enzyme H689V) [Rotsaert 2003a]; 0.04 mM for cellobiose (pH 4.5, 23°C, mutant enzyme N732H) [Rotsaert 2003a]; 0.041 mM for cellobiose (pH 4.5, 23°C, mutant enzyme N732Q) [Rotsaert 2003a]; 0.17 mM for cellobiose (pH 4.5, 23°C, mutant enzyme N732D) [Rotsaert 2003a]; 0.23 mM for cellobiose (pH 4.5, 23°C, mutant enzyme N732E) [Rotsaert 2003a]; 0.27 mM for lactose (pH 4.5, 23°C, recombinant wild-type enzyme) [Rotsaert 2003a]; 0.28 mM for lactose (pH 4.5, 23°C, mutant enzyme H689A) [Rotsaert 2003a]; 0.29 mM for lactose (pH 4.5, 23°C, mutant enzyme H689Q) [Rotsaert 2003a]; 1.2 mM for lactose (pH 4.5, 23°C, mutant enzyme N732A) [Rotsaert 2003a]; 2.3 mM for lactose (pH 4.5, 23°C, mutant enzyme N732H) [Rotsaert 2003a]; 4 mM for lactose (pH 4.5, 23°C, mutant enzyme N732Q) [Rotsaert 2003a]
KM in Phanerodontia chrysosporium: 11.4 mM for lactose (pH 4.5, 23°C, mutant enzyme N732D) [Rotsaert 2003a]; 16.6 mM for lactose (pH 4.5, 23°C, mutant enzyme N732E) [Rotsaert 2003a]; 0.00126 mM for cytochrome c (pH 4.0, 30°C, wild-type enzyme) [Yoshida 2001]; 0.00144 mM for cytochrome c (pH 4.0, 30°C, recombinant enzyme) [Yoshida 2001]; 0.0432 mM for cellobiose (pH 4.0, 30°C, wild-type enzyme) [Yoshida 2001]; 0.0581 mM for cellobiose (pH 4.0, 30°C, recombinant enzyme) [Yoshida 2001]; 0.327 mM for ubiquinone (pH 4.0, 30°C, recombinant enzyme) [Yoshida 2001]; 0.333 mM for ubiquinone (pH 4.0, 30°C, wild-type enzyme) [Yoshida 2001]; 0.0008 mM for cytochrome c (pH 4.5, reaction with cellobiose, wild-type enzyme) [Rotsaert 2003b]; 0.0064 mM for 2,6-dichlorophenol indophenol (pH 4.5, reaction with cellobiose, wild-type enzyme) [Rotsaert 2003b]; 0.0074 mM for 2,6-dichlorophenol indophenol (pH 4.5, reaction with cellobiose, mutant enzyme M65H) [Rotsaert 2003b]; 0.018 mM for cellobiose (pH 4.5, electron acceptor: cytochrome c, wild-type enzyme) [Rotsaert 2003b]; 0.035 mM for cellobiose (pH 4.5, electron acceptor: 2,6-dichlorophenol indophenol, mutant enzyme M65H) [Rotsaert 2003b]; 0.04 mM for cellobiose (pH 4.5, electron acceptor: 2,6-dichlorophenol indophenol, wild-type enzyme) [Rotsaert 2003b]; 0.016 mM for cellobiose (review, different references) [Zamocky 2006]; 0.025 mM for cellobiose (review, different references) [Zamocky 2006]; 0.04 mM for cellobiose (review, different references) [Zamocky 2006]; 0.042 mM for cellobiose (review, different references) [Zamocky 2006]; 0.11 mM for cellobiose (review, different references) [Zamocky 2006]; 0.27 mM for lactose (review, different references) [Zamocky 2006]; 0.63 mM for lactose (review, different references) [Zamocky 2006]; 0.68 mM for lactose (review, different references) [Zamocky 2006]; 1.1 mM for lactose (review, different references) [Zamocky 2006]; 3.65 mM for maltose (review, different references) [Zamocky 2006]; 240 mM for maltose (review, different references) [Zamocky 2006]; 380 mM for D-glucose (review, different references) [Zamocky 2006]; 1600 mM for D-glucose (review, different references) [Zamocky 2006]; 0.00067 mM for cytochrome c (mutant F166Y, cytochrome c reduction) [Igarashi 2005]; 0.00146 mM for cytochrome c (wild type, cytochrome c reduction) [Igarashi 2005]; 0.0179 mM for cytochrome c (mutant F166Y, cellobiose oxidation with electron acceptors) [Igarashi 2005]; 0.0286 mM for cytochrome c (wild type, cellobiose oxidation with electron acceptors) [Igarashi 2005]

References:
[Bao 1993a] Bao, W.; Usha, S.N.; Renganathan, V. Purification and characterization of cellobiose dehydrogenase, a novel extracellular hemoflavoenzyme from the white-rot fungus Phanerochoaete chrysosporium (1993), Arch. Biochem. Biophys., 300, 705-713.
[Costa-Ferreira 1994] Costa-Ferreira, M.; Ander, P.; Duarte, J. On the relationship between cellobiose dehydrogenase and cellobiose:quinone oxidoreductase under conditions where [14C]DHP is mineralized by whole cultures of Phanerochoaete chrysosporium (1994), Enzyme Microb. Technol., 16, 771-776.
[Subramaniam 1999] Subramaniam, S.S.; Nagalla, S.R.; Renganathan, V. Cloning and characterization of a thermostable cellobiose dehydrogenase from Sporotrichum thermophile (1999), Arch. Biochem. Biophys., 365, 223-230.
[Cameron 2000a] Cameron, M.D.; Aust, S.D. Kinetics and reactivity of the flavin and heme cofactors of cellobiose dehydrogenase from Phanerochaete chrysosporium (2000), Biochemistry, 39, 13595-13601.
[Henriksson 2000] Henriksson, G.; Johansson, G.; Pettersson, G. A critical review of cellobiose dehydrogenase (2000), J. Biotechnol., 10, 93-113.
[Ayers 1982] Ayers, A.R.; Eriksson, K.E. Cellobiose oxidase from Sporotrichum pulverulentum (1982), Methods Enzymol., 89, 129-135.
[Morpeth 1985] Morpeth, F.F. Some properties of cellobiose oxidase from the white-rot fungus Sporotrichum pulverulentum (1985), Biochem. J., 228, 557-564.
[Jones 1988] Jones, G.D.; Wilson, M.T. Rapid kinetic studies of the reduction of cellobiose oxidase from the white-rot fungus Sporotrichum pulverulentum by cellobiose (1988), Biochem. J., 256, 713-718.
[Ayers 1978] Ayers, A.R.; Ayers, S.B.; Eriksson, K.E. Cellobiose oxidase, purification and partial characterization of a hemoprotein from Sporotrichum pulverulentum (1978), Eur. J. Biochem., 90, 171-181.
[Eriksson 1978] Eriksson, K.E. Enzyme mechanisms involved in cellulose hydrolysis by the rot fungus Sporotrichum pulverulentum (1978), Biotechnol. Bioeng., 20, 317-332.
[Henriksson 1993] Henriksson, G.; Johansson, G.; Pettersson, G. Is cellobiose oxidase from Phanerochaete chrysosporium a one-electron reductase? (1993), Biochim. Biophys. Acta, 1144, 184-190.
[Eriksson 1993] Eriksson, K.E.; Habu, N.; Samejima, M. Recent advances in fungal cellobiose oxidoreductases (1993), Enzyme Microb. Technol., 15, 1002-1008.
[Ander 1993] Ander, P.; Sena-Martins, G.; Duarte, J.C. Influence of cellobiose oxidase on peroxidases from Phanerochaete chrysosporium (1993), Biochem. J., 293, 431-435.
[Ander 1994] Ander, P. The cellobiose-oxidizing enzymes CBQ and CbO as related to lignin and cellulose degradation, a review (1994), FEMS Microbiol. Rev., 13, 297-312.
[Igarashi 2002] Igarashi, K.; Momohara, I.; Nishino, T.; Samejima, M. Kinetics of interdomain electron transfer in flavocytochrome cellobiose dehydrogenase from white-rot fungus Phanerochaete chrysosporium (2002), Biochem. J., 265, 521-526.
[Rotsaert 2003a] Rotsaert, F.A.J.; Renganathan, V.; Gold, M.H. Role of the flavin domain residues, His689 and Asn732, in the catalytic mechanism of cellobiose dehydrogenase from Phanerochaete chrysosporium (2003), Biochemistry, 42, 4049-4056.
[Mason 2003] Mason, M.G.; Nicholls, P.; Divne, C.; Hallberg, B.M.; Henriksson, G.; Wilson, M.T. The heme domain of cellobiose oxidoreductase: a one-electron reducing system (2003), Biochim. Biophys. Acta, 1604, 47-54.
[Yoshida 2001] Yoshida, M.; Ohira, T.; Igarashi, K.; Nagasawa, H.; Aida, K.; Hallberg, B.M.; Divne, C.; Nishino, T.; samejima, M. Production and characterization of recombinant Phanerochaete chrysosporium cellobiose dehydrogenase in the methylotrophic yeast Pichia pastoris (2001), Biosci. Biotechnol. Biochem., 65, 2050-2057.
[Mason 2002] Mason, M.G.; Wilson, M.T.; Ball, A.; Nicholls, P. Oxygen reduction by cellobiose oxidoreductase: the role of the heme group (2002), FEBS Lett., 518, 29-32.
[Rotsaert 2003b] Rotsaert, F.A.J.; Hallberg, B.M.; de Vrise, S.; Moenne-Loccoz, P.; Divne, C.; Renganathan, V.; Gold, M.H. Biophysical and structural analysis of a novel heme b iron ligation in the flavocytochrome cellobiose dehydrogenase (2003), J. Biol. Chem., 278, 33224-33231.
[Hallberg 2003] Hallberg, B.M.; Henriksson, G.; Pettersson, G.; Vasella, A.; Divne, C. Mechanism of the reductive half-reaction in cellobiose dehydrogenase (2003), J. Biol. Chem., 278, 7160-7166.
[Hallberg 2002] Hallberg, M.B.; Henriksson, G.; Pettersson, G.; Divne, C. Crystal structure of the flavoprotein domain of the extracellular flavocytochrome cellobiose dehydrogenase (2002), J. Mol. Biol., 315, 421-434.
[Rogers 1994] Rogers, M.S.; Jones, G.D.; Antonini, G.; Wilson, M.T.; Brunori, M. Electron transfer from Phanerochaete chrysosporium cellobiose oxidase to equine cytochrome c and Pseudomonas aeruginosa cytochrome c-551 (1994), Biochem. J., 298, 329-334.
[Feng 2005] Feng, J.; Himmel, M.E.; Decker, S.R. Electrochemical oxidation of water by a cellobiose dehydrogenase from Phanerochaete chrysosporium (2005), Biotechnol. Lett., 27, 555-560.
[Zamocky 2006] Zamocky, M.; Ludwig, R.; Peterbauer, C.; Hallberg, B.M.; Divne, C.; Nicholls, P.; Haltrich, D. Cellobiose dehydrogenase--a flavocytochrome from wood-degrading, phytopathogenic and saprotropic fungi (2006), Curr. Protein Pept. Sci., 7, 255-280.
[Igarashi 2005] Igarashi, K.; Yoshida, M.; Matsumura, H.; Nakamura, N.; Ohno, H.; Samejima, M.; Nishino, T. Electron transfer chain reaction of the extracellular flavocytochrome cellobiose dehydrogenase from the basidiomycete Phanerochaete chrysosporium (2005), FEBS J., 272, 2869-2877.
[Krusa 2005] Krusa, M.; Henriksson, G.; Johansson, G.; Reitberger, T.; Lennholm, H. Oxidative cellulose degradation by cellobiose dehydrogenase from Phanerochaete chrysosporium: A model compound study (2005), Holzforschung, 59, 263-268.
[Stoica 2006] Stoica, L.; Ruzgas, T.; Ludwig, R.; Haltrich, D.; Gorton, L. Direct electron transfer--a favorite electron route for cellobiose dehydrogenase (CDH) from Trametes villosa. Comparison with CDH from Phanerochaete chrysosporium (2006), Langmuir, 22, 10801-10806.
[Stoica 2009a] Stoica, L.; Ruzgas, T.; Gorton, L. Electrochemical evidence of self-substrate inhibition as functions regulation for cellobiose dehydrogenase from Phanerochaete chrysosporium (2009), Bioelectrochemistry, 76, 42-52.
[Tasca 2008b] Tasca, F.; Gorton, L.; Harreither, W.; Haltrich, D.; Ludwig, R.; Nöll, G. Direct electron transfer at cellobiose dehydrogenase modified anodes for biofuel cells (2008), J. Phys. Chem. C Nanomater. Interfaces, 112, 9956-9961.
[Desriani 2010a] Desriani, S.; Ferri, S.; Sode, K. Amino acid substitution at the substrate-binding subsite alters the specificity of the Phanerochaete chrysosporium cellobiose dehydrogenase (2010), Biochem. Biophys. Res. Commun., 391, 1246-1250.
[Desriani 2010b] Desriani, ; Ferri, S.; Sode, K. Functional expression of Phanerochaete chrysosporium cellobiose dehydrogenase flavin domain in Escherichia coli (2010), Biotechnol. Lett., 32, 855-859.
[Schulz 2012] Schulz, C.; Ludwig, R.; Micheelsen, P.; Silow, M.; Toscano, M.; Gorton, L. Enhancement of enzymatic activity and catalytic current of cellobiose dehydrogenase by calcium ions (2012), Electrochem. Commun., 17, 71-74.
[Wang 2016] Wang, M.; Lu, X. Exploring the synergy between cellobiose dehydrogenase from Phanerochaete chrysosporium and cellulase from Trichoderma reesei (2016), Front. Microbiol., 7, 620.
[Choi 2016] Choi, H.; Kim, D.; Thapa, L.; Lee, S.; Kim, S.; Cho, J.; Park, C.; Kim, S. Production and characterization of cellobiose dehydrogenase from Phanerochaete chrysosporium KCCM 60256 and its application for an enzymatic fuel cell (2016), Korean J. Chem. Engin., 33, 3434-3441.
[Bao 1993b] Bao, W.; Usha, S.N.; Renganathan, V. Purification and characterization of cellobiose dehydrogenase, a novel extracellular hemoflavoenzyme from the white-rot fungus Phanerochaete chrysosporium (1993), Arch. Biochem. Biophys., 300, 705-713 .
[Henriksson 1997] Henriksson, G.; Salumets, A.; Divne, C.; Petersson, G. Studies of cellulose binding by cellobiose dehydrogenase and a comparison with cellobiohydrolase 1 (1997), Biochem. J., 324, 833-838 .
[Cameron 2000b] Cameron, M.D.; Aust, S.D. Kinetics and reactivity of the flavin and heme cofactors of cellobiose dehydrogenase from Phanerochaete chrysosporium (2000), Biochemistry, 39, 13595-13601 .
[Scheiblbrandner 2020] Scheiblbrandner, S.; Ludwig, R. Cellobiose dehydrogenase Bioelectrochemical insights and applications (2020), Bioelectrochemistry, 131, 107345 .
[Wohlschlager 2021] Wohlschlager, L.; Csarman, F.; Chang, H.; Fitz, E.; Seiboth, B.; Ludwig, R. Heterologous expression of Phanerochaete chrysosporium cellobiose dehydrogenase in Trichoderma reesei (2021), Microb. Cell Fact., 20, 2 .
[Balaz 2020] Balaz, A.M.; Stevanovic, J.; Ostafe, R.; Blazic, M.; Ilic Durdic, K.; Fischer, R.; Prodanovic, R. Semi-rational design of cellobiose dehydrogenase for increased stability in the presence of peroxide (2020), Mol. Divers., 24, 593-601 .